Caption: H2S generation and sulfur metabolism in plant cells.Sulfate uptake occurs mainly via root absorption. A variety of sulfate transporters (Sultrs) are responsible for transporting sulfate to the cells of aboveground tissues. Once sulfate enters the plant cell, it is preferentially assigned to chloroplasts by Sultr3s to participate in sulfur metabolism, and excess sulfate is stored in the vacuoles. In chloroplasts, sulfate is reduced to sulfite through a two-step reaction catalyzed by ATPS and APR with APS as an intermediate. Sulfite is further reduced to sulfide by the six-electron reduction of SiR. As a substrate, sulfide (H2S) reacts with OAS to produce cysteine, which is the basic amino acid for the synthesis of proteins and polypeptides. This reaction occurs in different compartments and is catalyzed by different OAS-TLs (OAS-A1/B/C), with different SATs to provide OAS. In the cytoplasm, cysteine is transformed into H2S, NH3, and pyruvate via D/L-CDes, which initiates intracellular H2S signaling. Excessive sulfide can cause cell poisoning, and two sulfide detoxification processes of cells take place mainly in the mitochondria. In addition to the production of cysteine, sulfide is also oxidized to slightly toxic sulfite. Similarly, cyanoalanine can produce H2S in a reaction catalyzed by CAS. In some special cases, plants can assimilate sulfur-containing gas molecules, such as H2S, SO2, and COS, into the sulfur metabolic pathway through the stomata. Solid arrow, existing pathway; dotted arrow, predicted pathway. APR, APS reductase; APS, adenosine 5′-phosphosulfate; ATPS, ATP sulfurylase; CAS, cyanoalanine synthase; CS26, S-sulfocysteine synthase; Cys, cysteine; DES1, L-cysteine desulfhydrase 1; OAS, O-acetylserine; OAS-A1/B/C, O-acetylserine (thiol)lyase A1/B/C; PLP, pyridoxal 5′-phosphate; SAT, serine acetyltransferase; Ser, serine; SiR, sulfite reductase; STR, sulfur transferase; SDO, sulfur dioxygenase; Sultr, sulfate transporter.
Paper: Interplay between hydrogen sulfide and other signaling molecules in the regulation of guard cell signaling and abiotic/biotic stress response. Hai Liu, et al. Plant Commun. 2021 May 10;2(3):100179. PMC8132131, F1
Pathway figure: Interplay between hydrogen sulfide and other signaling molecules in the regulation of guard cell signaling and abiotic/biotic stress response
